# lysine demethylase 1A
Class: enzyme
Family: Histone demethylases
Genes: human KDM1A; mouse Kdm1a; rat Kdm1a

Ligands:
- Approved drug: tranylcypromine (inhibitor, inhibition; pIC50 4.4; human; PMID 23386436)
- ORY-1001 (activator, activation, selective; pIC50 7.7; human; PMID 26111032)
- CC-90011 (inhibitor, inhibition; pIC50 9.5; human; PMID 33034194)
- GSK-LSD1 (inhibitor, inhibition; pIC50 7.8; human)
- GSK2879552 (inhibitor, inhibition; pIC50 6.4; human)
- NCL-1 (inhibitor, inhibition; pIC50 5.8; human; PMID 21227703)
- OG-L002 (inhibitor, inhibition; pIC50 7.7; human; PMID 23386436)
- RN-1 (inhibitor, inhibition, selective; pIC50 6.2-7.0; human; PMID 22754608)
- TAK-418 (inhibitor, inhibition; pIC50 8.5; human; PMID 33712455)
- salvianolic acid B (inhibitor, inhibition; pIC50 7.0; human; PMID 31514831)
- seclidemstat (inhibitor, inhibition; pIC50 7.9; human; PMID 32649682)
- seclidemstat (inhibitor, inhibition; pKi 7.5; human; PMID 36537915)